USP17L26 (Homo sapiens): relations recorded in Comparative Toxicogenomics Database

USP17L26 is affected by cadmium atom [PMID 35301059].